An enzyme

## Reaction
8-amino-3,8-dideoxy-alpha-D-manno-octulosonate + 2-oxoglutarate = 8-dehydro-3-deoxy-alpha-D-manno-octulosonate + L-glutamate

## Reactions in KEGG
8-Amino-3,8-dideoxy-D-manno-octulosonate + 2-Oxoglutarate <=> 8-Dehydro-3-deoxy-D-manno-octulosonate + L-Glutamate (R11395)

## Substrates
8-amino-3,8-dideoxy-alpha-D-manno-octulosonate; 2-oxoglutarate

## Products
8-dehydro-3-deoxy-alpha-D-manno-octulosonate; L-glutamate

The enzyme described above: 8-amino-3,8-dideoxy-alpha-D-manno-octulosonate transaminase
EC 2.6.1.109
Class: Transferases > Transferring nitrogenous groups > Transaminases
Systematic name: 8-amino-3,8-dideoxy-alpha-D-manno-octulosonate:2-oxoglutarate aminotransferase
Also called: kdnA (gene name)

## Comment
The enzyme, characterized from the bacterium Shewanella oneidensis, forms 8-amino-3,8-dideoxy-alpha-D-manno-octulosonate, an aminated form of Kdo found in lipopolysaccharides of members of the Shewanella genus. cf. EC 1.1.3.48, 3-deoxy-alpha-D-manno-octulosonate 8-oxidase.

## Orthologs
8-amino-3,8-dideoxy-alpha-D-manno-octulosonate transaminase (kdnA, K19715)

## History
EC 2.6.1.109 created 2015

## References
Gattis SG et al. The origin of 8-amino-3,8-dideoxy-D-manno-octulosonic acid (Kdo8N) in the lipopolysaccharide of Shewanella oneidensis. J Biol Chem 288:9216-25 (2013) PMID:23413030
